# NhaR regulon

Organism: Shewanella amazonensis SB2B
Source: RegPrecise 3
Regulator type: Transcription factor
Regulation mode: activator
Size: 3 genes in 1 operons
Method: comparative genomics reconstruction; positions are relative to the first gene's start codon

Regulated operons:
- nhaA-SO1337-nhaR. Site: CCTCGGAAATTTCGAGG at -98 (score 5.9). Genes: nhaA (Sama_0868): Na+/H+ antiporter NhaA; SO1337 (Sama_0869): hypothetical protein; nhaR (Sama_0870): Transcriptional activator of sodium-proton antiporter, LysR family.

Biological process: Osmotic stress response
Effector: Potassium ion
Regulator family: LysR
Regulator locus tag: Sama_0870
Regulog: NhaR - Shewanellaceae
